Mediator complex: a central integrator of transcription
The Mediator complex: a central integrator of transcription. Benjamin L. Allen, et al. Nat Rev Mol Cell Biol. ;16(3):155-166. PMC4963239, F4

Four representative, simplified signaling pathways are shown. Each pathway is activated by different signals; for instance, p53 signaling is activated during cell stress, toll like receptors (TLR) are activated in response to infection, and the sterol regulatory element binding protein (SREBP) is activated in response to metabolic cues. Each pathway converges on a distinct transcription factor that targets a different Mediator subunit, helping to recruit and regulate Mediator activity at select genomic loci. The end result is transcription factor-dependent activation (or repression) of a specific set of genes that are important for the response to the stimulus. Due to Mediator's role in relaying and integrating these signals directly to the transcription machinery (including the pol II enzyme itself), Mediator can be considered an endpoint of signaling cascades.

Text mining of the figure suggests these Homo sapiens genes: MYD88, TRAF3, IRF7, MED15, MED23, MED17, MED12, CTNNB1
